Reaction: CysO + L-cysteine = CysO-Cysteine
Not balanced or not checked.

The same reaction in each source database:
- BiGG: L-Cysteine + CysO = CysO-Cysteine

Names: CysO-dependent L-cystein biosynthesis Mec+

Source identifiers: BiGG CYSM_II
MetaNetX MNXR155444
